Curated model of A. baumannii ATCC 19606 (BioModels MODEL2406250008): ETHA transport
Organism: Acinetobacter baumannii ATCC 19606 = CIP 70.34 = JCM 6841
1 reaction and 1 gene.

1. Ethanolamine:proton symporter
   External Ethanolamine [extracellular] + External H+ [extracellular] -> Ethanolamine [cytoplasm] + H+ [cytoplasm]
   Genes: PROKKA_02540